Endoplasmic reticulum membrane complex, EMC8 variant
Type: complex
Organism: Homo sapiens
Identifier: SIGNOR-C567
Members: MMGT1, EMC1, EMC6, EMC2, EMC8, EMC10, EMC7, EMC3, EMC4

Curated causal relations that act on it:
1. EMC1 (ER membrane protein complex subunit 1) is a component of Endoplasmic reticulum membrane complex, EMC8 variant (complex).
  Evidence (PMID 32439656; Homo sapiens): The nine-subunit ER membrane protein complex (EMC) is a conserved co- and post-translational insertase at the endoplasmic reticulum. We determined the structure of the human EMC in a lipid nanodisc to an overall resolution of 3.4 Å by cryo-electron microscopy, permitting building of a nearly complete atomic model.
2. EMC10 (ER membrane protein complex subunit 10) is a component of Endoplasmic reticulum membrane complex, EMC8 variant (complex).
  Evidence (PMID 32439656; Homo sapiens): The nine-subunit ER membrane protein complex (EMC) is a conserved co- and post-translational insertase at the endoplasmic reticulum. We determined the structure of the human EMC in a lipid nanodisc to an overall resolution of 3.4 Å by cryo-electron microscopy, permitting building of a nearly complete atomic model.
3. EMC2 (ER membrane protein complex subunit 2) is a component of Endoplasmic reticulum membrane complex, EMC8 variant (complex).
  Evidence (PMID 32439656; Homo sapiens): The nine-subunit ER membrane protein complex (EMC) is a conserved co- and post-translational insertase at the endoplasmic reticulum. We determined the structure of the human EMC in a lipid nanodisc to an overall resolution of 3.4 Å by cryo-electron microscopy, permitting building of a nearly complete atomic model.
4. EMC3 (ER membrane protein complex subunit 3) is a component of Endoplasmic reticulum membrane complex, EMC8 variant (complex).
  Evidence (PMID 32439656; Homo sapiens): The nine-subunit ER membrane protein complex (EMC) is a conserved co- and post-translational insertase at the endoplasmic reticulum. We determined the structure of the human EMC in a lipid nanodisc to an overall resolution of 3.4 Å by cryo-electron microscopy, permitting building of a nearly complete atomic model.
5. EMC4 (ER membrane protein complex subunit 4) is a component of Endoplasmic reticulum membrane complex, EMC8 variant (complex).
  Evidence (PMID 32439656; Homo sapiens): The nine-subunit ER membrane protein complex (EMC) is a conserved co- and post-translational insertase at the endoplasmic reticulum. We determined the structure of the human EMC in a lipid nanodisc to an overall resolution of 3.4 Å by cryo-electron microscopy, permitting building of a nearly complete atomic model.
6. EMC6 (ER membrane protein complex subunit 6) is a component of Endoplasmic reticulum membrane complex, EMC8 variant (complex).
  Evidence (PMID 32439656; Homo sapiens): The nine-subunit ER membrane protein complex (EMC) is a conserved co- and post-translational insertase at the endoplasmic reticulum. We determined the structure of the human EMC in a lipid nanodisc to an overall resolution of 3.4 Å by cryo-electron microscopy, permitting building of a nearly complete atomic model.
7. EMC7 (Endoplasmic reticulum membrane protein complex subunit 7) is a component of Endoplasmic reticulum membrane complex, EMC8 variant (complex).
  Evidence (PMID 32439656; Homo sapiens): The nine-subunit ER membrane protein complex (EMC) is a conserved co- and post-translational insertase at the endoplasmic reticulum. We determined the structure of the human EMC in a lipid nanodisc to an overall resolution of 3.4 Å by cryo-electron microscopy, permitting building of a nearly complete atomic model.
8. EMC8 (ER membrane protein complex subunit 8) is a component of Endoplasmic reticulum membrane complex, EMC8 variant (complex).
  Evidence (PMID 32439656; Homo sapiens): The nine-subunit ER membrane protein complex (EMC) is a conserved co- and post-translational insertase at the endoplasmic reticulum. We determined the structure of the human EMC in a lipid nanodisc to an overall resolution of 3.4 Å by cryo-electron microscopy, permitting building of a nearly complete atomic model.
9. MMGT1 (ER membrane protein complex subunit 5) is a component of Endoplasmic reticulum membrane complex, EMC8 variant (complex).
  Evidence (PMID 32439656; Homo sapiens): The nine-subunit ER membrane protein complex (EMC) is a conserved co- and post-translational insertase at the endoplasmic reticulum. We determined the structure of the human EMC in a lipid nanodisc to an overall resolution of 3.4 Å by cryo-electron microscopy, permitting building of a nearly complete atomic model.